Tetrahydrofolate interconversion in Dictyostelium discoideum (Social amoeba)

Class: One-carbon metabolism

Member: Serine hydroxymethyltransferase 1, gene shmt1, UniProt Q54Z26, EC 2.1.2.1
  (6R)-5,10-methylene-5,6,7,8-tetrahydrofolate + glycine + H2O = (6S)-5,6,7,8-tetrahydrofolate + L-serine [RHEA:15481]
  Cofactors: pyridoxal 5'-phosphate
  Function: Interconversion of serine and glycine.
  Evidence for the pathway: by similarity
Member: Serine hydroxymethyltransferase 2, gene shmt2, UniProt Q54EW1, EC 2.1.2.1
  (6R)-5,10-methylene-5,6,7,8-tetrahydrofolate + glycine + H2O = (6S)-5,6,7,8-tetrahydrofolate + L-serine [RHEA:15481]
  Cofactors: pyridoxal 5'-phosphate
  Evidence for the pathway: by similarity
Member: Methylenetetrahydrofolate dehydrogenase [NAD(+)], gene thfA, UniProt Q86KU6, EC 1.5.1.15
  (6R)-5,10-methylene-5,6,7,8-tetrahydrofolate + NAD(+) = (6R)-5,10-methenyltetrahydrofolate + NADH [RHEA:22892]
